# CDP-4-dehydro-3,6-dideoxy-D-glucose
KEGG compound C04297
Also called: CDP-3,6-dideoxy-D-erythro-hexos-4-ulose; CDP-4-dehydro-3,6-dideoxy-alpha-D-glucose

[Properties]
  Formula: C15H23N3O14P2
  Exact mass: 531.0655
  Mol weight: 531.30

[Reactions]
  CDP-4-dehydro-3,6-dideoxy-D-glucose + NAD+ + H2O <=> CDP-4-dehydro-6-deoxy-D-glucose + NADH + H+ (R03391, EC 1.17.1.1)
  CDP-4-dehydro-3,6-dideoxy-D-glucose + NADP+ + H2O <=> CDP-4-dehydro-6-deoxy-D-glucose + NADPH + H+ (R03392, EC 1.17.1.1)
  CDP-3,6-dideoxy-D-glucose + NADP+ <=> CDP-4-dehydro-3,6-dideoxy-D-glucose + NADPH + H+ (R04265, EC 1.1.1.342)
  CDP-4-dehydro-3,6-dideoxy-D-glucose <=> CDP-4-dehydro-3,6-dideoxy-D-glucose epimer (R08708, EC 5.1.3.-)
  CDP-4-dehydro-3,6-dideoxy-D-glucose + NADPH + H+ <=> CDP-abequose + NADP+ (R08711, EC 1.1.1.341, 4.2.1.-)

[Pathways]
  O-Antigen nucleotide sugar biosynthesis (map00541)
  Metabolic pathways (map01100)
  Biosynthesis of nucleotide sugars (map01250)

[Modules]
  CDP-Tyv biosynthesis, Glc-1P => CDP-Par => CDP-Tyv (M01029)
  CDP-Abe biosynthesis, Glc-1P => CDP-Abe (M01030)
  CDP-Asc biosynthesis, Glc-1P => CDP-Asc (M01031)

[Cross-references]
  PubChem: 6956
  ChEBI: 70800
  J-GLOBAL: J679.103D
